Organism: Pyrobaculum aerophilum (strain ATCC 51768 / DSM 7523 / JCM 9630 / CIP 104966 / NBRC 100827 / IM2)

Sub-pathway: D-glyceraldehyde 3-phosphate and acetaldehyde from 2-deoxy-alpha-D-ribose 1-phosphate
Step 2 of 2: Deoxyribose-phosphate aldolase, gene deoC (PAE1231), UniProt Q8ZXK7, EC 4.1.2.4
  2-deoxy-D-ribose 5-phosphate = D-glyceraldehyde 3-phosphate + acetaldehyde [RHEA:12821] PMID:17905878
  Location: Cytoplasm
  Evidence for the pathway: by sequence model

Pathway: 2-deoxy-D-ribose 1-phosphate degradation (carbohydrate degradation) in Pyrobaculum aerophilum (strain ATCC 51768 / DSM 7523 / JCM 9630 / CIP 104966 / NBRC 100827 / IM2).
